Reaction: All-trans-Retinyl palmitate [side 1] = All-trans-Retinyl palmitate [side 2]
Mass and charge balanced. Transport between compartments.
Compounds:
- All-trans-Retinyl palmitate (MNXM1137720; biggM:retpalm), C36H60O2, charge 0, SMILES CCCCCCCCCCCCCCCC(=O)OCC=C(C)C=CC=C(C)C=CC1=C(C)CCCC1(C)C

The same reaction in each source database:
- BiGG: All-trans-Retinyl palmitate [model boundary] = All-trans-Retinyl palmitate [extracellular]

Names: Retinyl palminate exchange

Source identifiers: BiGG EX_retpalm_e
MetaNetX MNXR143066
